A glycan

## Properties
Mass: 162.1 (DAG)
Composition: (DAG)1 (Glc)1

## Pathways
Teichoic acid biosynthesis (map00552)

The glycan described above: beta-Glc-DAG
KEGG glycan G13181
Also called: (DAG)1 (Glc)1

## Comment
Same as: C04046

## References
Hesser AR et al. Lipoteichoic acid polymer length is determined by competition between free starter units. Proc Natl Acad Sci U S A 117:29669-29676 (2020) PMID:33172991
Reichmann NT and Grundling A. Location, synthesis and function of glycolipids and polyglycerolphosphate lipoteichoic acid in Gram-positive bacteria of the phylum Firmicutes. FEMS Microbiol Lett 319:97-105 (2011) PMID:21388439
